MNXR175700: R361-RXN.c

Reaction: 4-nitrotoluene (MNXM10227) + NADH (MNXM10) + H(+) (MNXM1) + O2 (MNXM735438) = 4-nitrobenzyl alcohol (MNXM8153) + NAD(+) (MNXM8) + H2O (WATER)
Mass and charge balanced.
Compounds:
- 4-nitrotoluene (MNXM10227; chebi:35227), C7H7NO2, charge 0, SMILES CC1=CC=C([N+](=O)[O-])C=C1
- NADH (MNXM10; chebi:57945), C21H27N7O14P2, charge -2, SMILES NC(=O)C1=CN([C@@H]2O[C@H](COP(=O)([O-])OP(=O)([O-])OC[C@H]3O[C@@H](N4C=NC5=C4N=CN=C5N)[C@H](O)[C@@H]3O)[C@@H](O)[C@H]2O)C=CC1
- H(+) (MNXM1; mnx:PROTON), H, charge 1, SMILES [H+]
- O2 (MNXM735438; chebi:15379), O2, charge 0, SMILES O=O
- 4-nitrobenzyl alcohol (MNXM8153; chebi:41214), C7H7NO3, charge 0, SMILES O=[N+]([O-])C1=CC=C(CO)C=C1
- NAD(+) (MNXM8; chebi:57540), C21H26N7O14P2, charge -1, SMILES NC(=O)C1=CC=C[N+]([C@@H]2O[C@H](COP(=O)([O-])OP(=O)([O-])OC[C@H]3O[C@@H](N4C=NC5=C4N=CN=C5N)[C@H](O)[C@@H]3O)[C@@H](O)[C@H]2O)=C1
- H2O (WATER; mnx:WATER), H2O, charge 0, SMILES [H]O[H]
EC numbers: 1.14.13.-

The same reaction in each source database:
- ModelSEED rxn20711 (R361-RXN.c): NADH + O2 + H+ + 4-Nitrotoluene = H2O + NAD + 4-nitrobenzyl alcohol
